Radiotherapy and Cytokine Storm: Risk and Mechanism
Radiotherapy and Cytokine Storm: Risk and Mechanism. Chen Zhang, et al. Front Oncol. 2021;11:670464. PMC8173139, F1

The potential of radiotherapy to induce cytokine storm. Radiotherapy (RT) has three or more ways of immune activation. (A) The first is damage- associated molecular patterns (DAMPs). RT could induce three types of DAMPs, namely exposed on the cell surface (CRT), released by cancer cells passively (HMGB1 and MTDs), secreted by cancer cells actively (ATP). DAMPs could interact with their pattern recognition receptors (PRRs) and activate downstream immune effects. (B) Meanwhile, radiotherapy could also stimulate the secretion of chemokines such as CXCL16 and CCL5, then recruit various pro-inflammatory immune cells into the tumor microenvironment. (C) Furthermore, radiotherapy could also arise the neoantigens presentation of neoantigens and active cGAS-STING signal pathway to increase the expression of interferon. All of the above immune activation effects could induce cytokine storm potentially.

Automatic matches of the figure's words to Homo sapiens gene names (unchecked): CXCL16, CCL5, TLR9, FPR1, CXCR4, NLRP3, IFNG
